Pathway figure: Overview of the Hedgehog signaling cascade and different activation modes (for details see ref
Paper: Differential role of Hedgehog signaling in human pancreatic (patho-) physiology: An up to date review. Eckhard Klieser, et al. World J Gastrointest Pathophysiol. 2016 May 15;7(2):199-210. PMC4867399, F1

Caption: Overview of the Hedgehog signaling cascade and different activation modes (for details see ref. []). As described in detail in chapters II to IV, the Hh pathway exerts positive and negative (labeled with green and red color, respectively) functions during development, regeneration, inflammation and cancerogenesis in the pancreas. Hh: Hedgehog; TF: Transcription factors.
